Pathway figure: Jasmonic acid signaling and activation of defense genes (phenylpropanoids biosynthesis) in response to MeJA elicitation
Paper: Differential Gene Expression Analysis in Polygonum minus Leaf upon 24 h of Methyl Jasmonate Elicitation. Reyhaneh Rahnamaie-Tajadod, et al. Front Plant Sci. 2017;8:109. PMC5292430, Figure 4
Possible Homo sapiens genes, matched automatically to the figure's text: TSTD1, CFI, ERF, MYB, LRPAP1, LOX, LYST, NLRP1, PLD3, PLD4, PLD1, PLD2, PLD6, PLD5

Caption: Schematic representation of jasmonic acid signaling and activation of defense genes (phenylpropanoids biosynthesis) in response to MeJA elicitation. Genes marked in red were validated by qRT-PCR in this study. Figure modified from (Ge et al., ). (A) JA biosynthesis, (B) JA signaling pathway, (C) Transcription factors, and (D) Phenylpropanoids pathway.
